Dexpramipexole (USAN/INN)
KEGG drug D09886

Properties:
- Formula: C10H17N3S
- Exact mass: 211.1143
- Mol weight: 211.33

Efficacy:
- Dopamine receptor agonist

Classification:
- Target-based classification of drugs > G Protein-coupled receptors > Rhodopsin family > Dopamine > DRD

Comment:
- R(+) enantiomer of Pramipexole
- Treatment of amyotrophic lateral sclerosis (ALS)
- Chemical structure group: DG01331

Cross-references:
- CAS: 104632-28-2
- PubChem: 135626638
- ChEBI: 232420
- LigandBox: D09886
